Relations of Homo sapiens PAICS in KEGG, through Pathway Commons
These relations were computed from reaction records, so a cited paper may support only one of the underlying steps.

PAICS catalyses a step that follows the step catalysed by ASPA [PMID 2183217, 2253271, 16669630, 17027983, 17194761, 17224163 and 2 more].
PAICS catalyses a step that precedes the step catalysed by DARS1.